Possible effects of soy isoflavone genistein and tea polyphenolic compound EGCG on the Wnt pathway in breast cancer stem cells
Cancer Stem Cells: Potential Target for Bioactive Food Components. Young S. Kim, et al. J Nutr Biochem. ;23(7):691-698. PMC4518442, F3

The possible effects of soy isoflavone genistein and tea polyphenolic compound EGCG on the Wnt pathway in breast cancer stem cells. Genistein re-expresses sFRP2 that is a Wnt antagonist and EGCG promotes the expression of HBP1 transcription factor that blocks TCF mediated cyclin D1 expression in breast cancer cells. sFRP: secreted frizzled-related protein, EGCG: (−)-epigallocatechin-3-gallate, GSK: glycogen synthase kinase, APC: adenomatous polyposis coli, TCF: T-cell factor

Candidate Homo sapiens genes, from OCR of the figure and alias matching: SFRP2, LRP6, LRP5, APC, CCND1, HBP1
Candidate Mus musculus genes, from OCR of the figure and alias matching: Sfrp2, Lrp6, Lrp5, Apc, Ccnd1, Hbp1
